CLEC4G
Organism: Homo sapiens
Identifier: Q6UXB4
Protein name: C-type lectin domain family 4 member G

Regulation collected from pathway and interaction resources:
1. SPI1 (Transcription factor PU.1) acts on CLEC4G [SPIKE; PMID 19111020]
2. Signalling regulators without a cited paper, each activates CLEC4G: IL4 [Wang]
3. MYB (Transcriptional activator Myb) induces transcription of CLEC4G [TRRUST, DoRothEA confidence D; PMID 19111020]
4. RUNX3 (Runt-related transcription factor 3) induces transcription of CLEC4G [TRRUST, DoRothEA confidence D; PMID 19111020]
5. SPI1 (Transcription factor PU.1) induces transcription of CLEC4G [ARACNe-GTEx, ExTRI, TFe, TRRUST, DoRothEA confidence A; PMID 19111020]

Intercellular roles and location: cell surface, cell surface ligand, extracellular, ligand, plasma membrane, receptor, transmembrane, transmembrane predicted